Curated chemical-gene interactions, Comparative Toxicogenomics Database
Organism: Magallana gigas

Interactions in context:
- the compound inhibits the reaction [Cadmium results in increased expression of COX1 mRNA] (PMID 16799862)

Compound: Zinc (MeSH D015032)
